MNXR101297: reaction in the MetaNetX namespace

Reaction: 3 UDP (MNXM1102128) + N3l4fn4m2masn (MNXM164990) = 3 UDP-N-acetyl-alpha-D-glucosamine (MNXM1104529) + L4fn4m2masn (MNXM162679)
Not balanced or not checked.
Compounds:
- UDP (MNXM1102128; chebi:58223), C9H11N2O12P2, charge -3, SMILES O=C1C=CN([C@@H]2O[C@H](COP(=O)([O-])OP(=O)([O-])[O-])[C@@H](O)[C@H]2O)C(=O)N1
- N3l4fn4m2masn (MNXM164990; biggM:n3l4fn4m2masn)
- UDP-N-acetyl-alpha-D-glucosamine (MNXM1104529; chebi:57705), C17H25N3O17P2, charge -2, SMILES CC(=O)N[C@H]1[C@@H](OP(=O)([O-])OP(=O)([O-])OC[C@H]2O[C@@H](N3C=CC(=O)NC3=O)[C@H](O)[C@@H]2O)O[C@H](CO)[C@@H](O)[C@@H]1O
- L4fn4m2masn (MNXM162679; biggM:l4fn4m2masn)

The same reaction in each source database:
- BiGG M1613N3xN3T2g: 3 H+ + 3 UDP C9H11N2O12P2 + N3l4fn4m2masn[g] = 3 UDP-N-acetyl-D-glucosamine + L4fn4m2masn[g]
